heyneanol A
Mus musculus, Comparative Toxicogenomics Database, MeSH C482862

Heyneanol A results in decreased activity of protein:
- Fgf2 (PMID 16675471)

Heyneanol A results in increased cleavage of protein:
- Parp1 (PMID 16675471)

Heyneanol A results in decreased expression of protein:
- Pcna (PMID 16675471)

Interactions in context:
- heyneanol A results in increased cleavage of and results in increased activity of CASP3 protein (PMID 16675471)
- heyneanol A results in increased cleavage of and results in increased activity of CASP9 protein (PMID 16675471)
